HDL, ABCA1 and ABCG1 transporters in cholesterol efflux and immune responses
The role of HDL, ABCA1 and ABCG1 transporters in cholesterol efflux and immune responses. Laurent Yvan-Charvet, et al. Arterioscler Thromb Vasc Biol. ;30(2):139-143. PMC2812788, Figure 1

HDL promotes cholesterol efflux via ABCA1 and ABCG1 and these transporters modulate the fluidity of the plasma membrane as well lipid raft formation. This, in turn, modulates the Toll-like receptor 4 signaling pathway by lipopolysaccharide (LPS) involving the formation of a LPS complex in lipid raft consisting of surface molecules such as CD14 and MD2. ABCG1 has a more potent role in modulating macrophage inflammatory response than ABCA1 but maximal effects require the activity of both transporters, suggesting complementary roles of these transporters. This response was not specific of TLR4 since deficiency of ABCA1 and ABCG1 also enhanced other Toll-like receptor signaling such as TLR2 present at the cell surface. Subsequently, downstream signaling molecule such as Myd88 will control the activation of NF-κB and the inflammatory gene expression response. Activation of LXR can modulate the infammatory response through transrepression of NF-κB but this mechanism doesn’t seem to be controlled by ABCA1 or ABCG1 activity. Free cholesterol accumulation in the endosomal compartment also modulated the inflammatory response by spontaneous activation of Toll-like receptors present in this compartment such as TLR3. By promoting cholesterol efflux from the late endosome compartment, ABCA1 may have a unique role in dampening inflammation.

Candidate Homo sapiens genes, from OCR of the figure and alias matching: CD14, TLR4, LCAT, MYD88, ABCG1, ABCA1, IL1B
